Curated chemical-gene interactions, Comparative Toxicogenomics Database
Organism: Homo sapiens

Interactions in context:
- the compound inhibits the reaction [Glucose results in increased expression of CCL2 mRNA] (PMID 25338943)
- the compound inhibits the reaction [Glucose results in increased expression of CCL2 protein] (PMID 25338943)
- the compound inhibits the reaction [Glucose results in increased expression of CXCL8 mRNA] (PMID 25338943)
- the compound inhibits the reaction [Glucose results in increased expression of CXCL8 protein] (PMID 25338943)
- the compound inhibits the reaction [[F5 protein co-treated with F10 protein co-treated with Calcium Chloride] results in increased metabolism of F2 protein] (PMID 25325928)
- the compound inhibits the reaction [[TNF protein co-treated with F7 protein] results in increased expression of F10 protein] (PMID 25325928)
- the compound inhibits the reaction [Glucose results in increased expression of ICAM1 protein] (PMID 25338943)
- the compound inhibits the reaction [lipopolysaccharide, Escherichia coli O111 B4 results in increased expression of ICAM1 mRNA] (PMID 25655391)
- the compound inhibits the reaction [lipopolysaccharide, Escherichia coli O111 B4 results in increased expression of ICAM1 protein] (PMID 25655391)
- the compound inhibits the reaction [lipopolysaccharide, Escherichia coli O111 B4 results in increased expression of IL6 protein] (PMID 25655391)
- the compound inhibits the reaction [lipopolysaccharide, Escherichia coli O111 B4 results in increased phosphorylation of MAPK1 protein] (PMID 25655391)
- the compound inhibits the reaction [lipopolysaccharide, Escherichia coli O111 B4 results in increased phosphorylation of MAPK3 protein] (PMID 25655391)
- the compound inhibits the reaction [lipopolysaccharide, Escherichia coli O111 B4 results in increased expression of NOS2 mRNA] (PMID 25655391)
- the compound inhibits the reaction [Glucose affects the localization of RELA protein] (PMID 25338943)
- the compound inhibits the reaction [lipopolysaccharide, Escherichia coli O111 B4 affects the localization of RELA protein] (PMID 25655391)
- the compound inhibits the reaction [Glucose results in increased expression of SELE protein] (PMID 25338943)
- the compound inhibits the reaction [lipopolysaccharide, Escherichia coli O111 B4 results in increased expression of SELE mRNA] (PMID 25655391)
- the compound inhibits the reaction [lipopolysaccharide, Escherichia coli O111 B4 results in increased expression of SELE protein] (PMID 25655391)
- the compound inhibits the reaction [TNF protein results in increased secretion of SERPINE1 protein] (PMID 25325928)
- the compound inhibits the reaction [lipopolysaccharide, Escherichia coli O111 B4 results in increased expression of TLR4 protein] (PMID 25655391)
- the compound inhibits the reaction [lipopolysaccharide, Escherichia coli O111 B4 results in increased expression of TNF protein] (PMID 25655391)
- the compound inhibits the reaction [Glucose results in increased expression of VCAM1 protein] (PMID 25338943)
- the compound inhibits the reaction [lipopolysaccharide, Escherichia coli O111 B4 results in increased expression of VCAM1 mRNA] (PMID 25655391)
- the compound inhibits the reaction [lipopolysaccharide, Escherichia coli O111 B4 results in increased expression of VCAM1 protein] (PMID 25655391)

Effects on cell and tissue processes:
- the compound inhibits the reaction [lipopolysaccharide, Escherichia coli O111 B4 results in decreased actin filament bundle organization], in Human Umbilical Vein Endothelial Cells (PMID 25655391)
- the compound results in decreased blood coagulation, in Plasma (PMID 25325928)
- the compound inhibits the reaction [F2 protein results in increased blood coagulation, fibrin clot formation], in Plasma (PMID 25325928)
- the compound inhibits the reaction [Glucose results in increased cell-cell adhesion], in Human Umbilical Vein Endothelial Cells (PMID 25338943)
- the compound inhibits the reaction [lipopolysaccharide, Escherichia coli O111 B4 results in increased cell-cell adhesion], in Human Umbilical Vein Endothelial Cells (PMID 25655391)
- the compound inhibits the reaction [Glucose results in decreased establishment of endothelial barrier], in Human Umbilical Vein Endothelial Cells (PMID 25338943)
- the compound inhibits the reaction [Glucose results in increased hydrogen peroxide biosynthetic process], in Human Umbilical Vein Endothelial Cells (PMID 25338943)
- the compound inhibits the reaction [lipopolysaccharide, Escherichia coli O111 B4 results in increased neutrophil migration], in Human Umbilical Vein Endothelial Cells (PMID 25655391)
- the compound inhibits the reaction [Glucose results in increased protein import into nucleus], in Human Umbilical Vein Endothelial Cells (PMID 25338943)
- the compound inhibits the reaction [[Glucose results in increased protein import into nucleus] which affects the localization of RELA protein], in Human Umbilical Vein Endothelial Cells (PMID 25338943)
- the compound inhibits the reaction [2,2'-azobis(2-amidinopropane) results in increased reactive oxygen species biosynthetic process], in Human Umbilical Vein Endothelial Cells (PMID 25655391)
- the compound inhibits the reaction [Hydrogen Peroxide results in increased reactive oxygen species biosynthetic process], in Human Umbilical Vein Endothelial Cells (PMID 25655391)
- the compound inhibits the reaction [Glucose affects regulation of membrane permeability], in Human Umbilical Vein Endothelial Cells (PMID 25338943)
- the compound inhibits the reaction [lipopolysaccharide, Escherichia coli O111 B4 affects regulation of membrane permeability], in Human Umbilical Vein Endothelial Cells (PMID 25655391)

Compound: nothofagin (MeSH C528728)
